Pathway: IMP biosynthesis via de novo pathway
Organism: Vigna unguiculata (Cowpea)

Class: Purine metabolism

Sub-pathway: N(1)-(5-phospho-D-ribosyl)glycinamide from 5-phospho-alpha-D-ribose 1-diphosphate
Step 2 of 2: Phosphoribosylamine--glycine ligase, gene PUR2, UniProt P52421, EC 6.3.4.13
  5-phospho-beta-D-ribosylamine + glycine + ATP = N(1)-(5-phospho-beta-D-ribosyl)glycinamide + ADP + phosphate + H(+) [RHEA:17453]
  Location: Plastid, chloroplast

Sub-pathway: N(2)-formyl-N(1)-(5-phospho-D-ribosyl)glycinamide from N(1)-(5-phospho-D-ribosyl)glycinamide (10-formyl THF route)
Step 1 of 1: Phosphoribosylglycinamide formyltransferase, chloroplastic, gene PUR3, UniProt P52423, EC 2.1.2.2
  N(1)-(5-phospho-beta-D-ribosyl)glycinamide + (6R)-10-formyltetrahydrofolate = N(2)-formyl-N(1)-(5-phospho-beta-D-ribosyl)glycinamide + (6S)-5,6,7,8-tetrahydrofolate + H(+) [RHEA:15053]
  Location: Plastid, chloroplast

Sub-pathway: 5-amino-1-(5-phospho-D-ribosyl)imidazole from N(2)-formyl-N(1)-(5-phospho-D-ribosyl)glycinamide
Step 2 of 2: Phosphoribosylformylglycinamidine cyclo-ligase, chloroplastic/mitochondrial, gene PUR5, UniProt P52424, EC 6.3.3.1
  2-formamido-N(1)-(5-O-phospho-beta-D-ribosyl)acetamidine + ATP = 5-amino-1-(5-phospho-beta-D-ribosyl)imidazole + ADP + phosphate + H(+) [RHEA:23032]
  Location: Plastid, chloroplast. Mitochondrion
